EC 6.4.1.2: acetyl-CoA carboxylase (BRENDA) (part 6 of 18)
Reaction: ATP + acetyl-CoA + HCO3- = ADP + phosphate + malonyl-CoA

Inhibitors (-) (continued):
- 1-(4-([4-(4-([2,6-bis(4-methoxyphenyl)pyridin-4-yl]carbonyl)piperazin-1-yl)piperidin-1-yl]carbonyl)piperidin-1-yl)ethanone; Homo sapiens [Chonan 2009]
- 1-(4-([4-(4-([2,6-bis(4-methylphenyl)pyridin-4-yl]carbonyl)piperazin-1-yl)piperidin-1-yl]carbonyl)piperidin-1-yl)ethanone; Homo sapiens [Chonan 2009]
- 1-(4-[(4-(4-[(2,6-diphenylpyridin-4-yl)carbonyl]piperazin-1-yl)piperidin-1-yl)carbonyl]piperidin-1-yl)-2-hydroxyethanone; Homo sapiens [Chonan 2009]
- 1-(4-[(4-(4-[(2,6-diphenylpyridin-4-yl)carbonyl]piperazin-1-yl)piperidin-1-yl)carbonyl]piperidin-1-yl)-2-methoxyethanone; Homo sapiens [Chonan 2009]
- 1-(4-[(4-(4-[(2,6-diphenylpyridin-4-yl)carbonyl]piperazin-1-yl)piperidin-1-yl)carbonyl]piperidin-1-yl)ethanone; Homo sapiens [Chonan 2009]
- 1-(4-[(4-(4-[(2,6-diphenylpyridin-4-yl)carbonyl]piperazin-1-yl)piperidin-1-yl)carbonyl]piperidin-1-yl)propan-1-one; Homo sapiens [Chonan 2009]
- 1-(4-[[4-(4-[[2,6-bis(4-methylphenyl)pyridin-4-yl]carbonyl]piperazin-1-yl)piperidin-1-yl]carbonyl]piperidin-1-yl)ethanone; Homo sapiens [Chonan 2011]
- 1-(4-[[4-(4-[[2-(1,2-dimethyl-2,3-dihydro-1H-indol-5-yl)-6-phenylpyridin-4-yl]carbonyl]piperazin-1-yl)piperidin-1-yl]carbonyl]piperidin-1-yl)ethanone; Homo sapiens [Chonan 2010]
- 1-(4-[[4-(4-[[2-(1,3-dimethyl-2,3-dihydro-1H-indol-5-yl)-6-phenylpyridin-4-yl]carbonyl]piperazin-1-yl)piperidin-1-yl]carbonyl]piperidin-1-yl)ethanone; Homo sapiens [Chonan 2010]
- 1-(4-[[4-(4-[[2-(1-methyl-2,3-dihydro-1H-indol-5-yl)-6-phenylpyridin-4-yl]carbonyl]piperazin-1-yl)piperidin-1-yl]carbonyl]piperidin-1-yl)ethanone; Homo sapiens [Chonan 2010]
- 1-(4-[[4-(4-[[2-(1H-indazol-6-yl)-6-phenylpyridin-4-yl]carbonyl]piperazin-1-yl)piperidin-1-yl]carbonyl]piperidin-1-yl)ethanone; Homo sapiens [Chonan 2010]
- 1-(4-[[4-(4-[[2-(1H-indazol-7-yl)-6-phenylpyridin-4-yl]carbonyl]piperazin-1-yl)piperidin-1-yl]carbonyl]piperidin-1-yl)ethanone; Homo sapiens [Chonan 2010]
- 1-(4-[[4-(4-[[2-(1H-indol-5-yl)-6-(3-methoxyphenyl)pyridin-4-yl]carbonyl]piperazin-1-yl)piperidin-1-yl]carbonyl]piperidin-1-yl)ethanone; Homo sapiens [Chonan 2010]
- 1-(4-[[4-(4-[[2-(1H-indol-5-yl)-6-(3-methylphenyl)pyridin-4-yl]carbonyl]piperazin-1-yl)piperidin-1-yl]carbonyl]piperidin-1-yl)ethanone; Homo sapiens [Chonan 2010]
- 1-(4-[[4-(4-[[2-(1H-indol-5-yl)-6-(4-methoxyphenyl)pyridin-4-yl]carbonyl]piperazin-1-yl)piperidin-1-yl]carbonyl]piperidin-1-yl)ethanone; Homo sapiens [Chonan 2010]
- 1-(4-[[4-(4-[[2-(1H-indol-5-yl)-6-(4-methylphenyl)pyridin-4-yl]carbonyl]piperazin-1-yl)piperidin-1-yl]carbonyl]piperidin-1-yl)ethanone; Homo sapiens [Chonan 2010]
- 1-(4-[[4-(4-[[2-(1H-indol-5-yl)-6-phenylpyridin-4-yl]carbonyl]piperazin-1-yl)piperidin-1-yl]carbonyl]piperidin-1-yl)ethanone; Homo sapiens [Chonan 2010]
- 1-(4-[[4-(4-[[2-(1H-indol-7-yl)-6-phenylpyridin-4-yl]carbonyl]piperazin-1-yl)piperidin-1-yl]carbonyl]piperidin-1-yl)ethanone; Homo sapiens [Chonan 2010]
- 1-(4-[[4-(4-[[2-(2,3-dimethyl-1H-indol-5-yl)-6-(4-methylphenyl)pyridin-4-yl]carbonyl]piperazin-1-yl)piperidin-1-yl]carbonyl]piperidin-1-yl)ethanone; Homo sapiens [Chonan 2011]
- 1-(4-[[4-(4-[[2-(2,3-dimethyl-2,3-dihydro-1H-indol-5-yl)-6-phenylpyridin-4-yl]carbonyl]piperazin-1-yl)piperidin-1-yl]carbonyl]piperidin-1-yl)ethanone; Homo sapiens [Chonan 2010]
- 1-(4-[[4-(4-[[2-(2-methyl-2,3-dihydro-1H-indol-5-yl)-6-phenylpyridin-4-yl]carbonyl]piperazin-1-yl)piperidin-1-yl]carbonyl]piperidin-1-yl)ethanone; Homo sapiens [Chonan 2010]
- 1-(4-[[4-(4-[[2-(3,4-dimethoxyphenyl)-6-(1H-indol-5-yl)pyridin-4-yl]carbonyl]piperazin-1-yl)piperidin-1-yl]carbonyl]piperidin-1-yl)ethanone; Homo sapiens [Chonan 2010]
- 1-(4-[[4-(4-[[2-(3-ethyl-2-methyl-2,3-dihydro-1H-indol-5-yl)-6-phenylpyridin-4-yl]carbonyl]piperazin-1-yl)piperidin-1-yl]carbonyl]piperidin-1-yl)ethanone; Homo sapiens [Chonan 2010]
- 1-(4-[[4-(4-[[2-(3-fluoro-4-methoxyphenyl)-6-(1H-indol-5-yl)pyridin-4-yl]carbonyl]piperazin-1-yl)piperidin-1-yl]carbonyl]piperidin-1-yl)ethanone; Homo sapiens [Chonan 2010]
- 1-(4-[[4-(4-[[2-(3-fluoro-4-methylphenyl)-6-(1H-indol-5-yl)pyridin-4-yl]carbonyl]piperazin-1-yl)piperidin-1-yl]carbonyl]piperidin-1-yl)ethanone; Homo sapiens [Chonan 2010]
- 1-(4-[[4-(4-[[2-(3-fluorophenyl)-6-(1H-indol-5-yl)pyridin-4-yl]carbonyl]piperazin-1-yl)piperidin-1-yl]carbonyl]piperidin-1-yl)ethanone; Homo sapiens [Chonan 2010]
- 1-(4-[[4-(4-[[2-(3-methyl-2,3-dihydro-1H-indol-5-yl)-6-phenylpyridin-4-yl]carbonyl]piperazin-1-yl)piperidin-1-yl]carbonyl]piperidin-1-yl)ethanone; Homo sapiens [Chonan 2010]
- 1-(4-[[4-(4-[[2-(4-fluorophenyl)-6-(1H-indol-5-yl)pyridin-4-yl]carbonyl]piperazin-1-yl)piperidin-1-yl]carbonyl]piperidin-1-yl)ethanone; Homo sapiens [Chonan 2010]
- 1-(4-[[4-(4-[[2-(4-hydroxyphenyl)-6-phenylpyridin-4-yl]carbonyl]piperazin-1-yl)piperidin-1-yl]carbonyl]piperidin-1-yl)ethanone; Homo sapiens [Chonan 2010]
- 1-(4-[[4-(4-[[2-phenyl-6-(1,2,3-trimethyl-2,3-dihydro-1H-indol-5-yl)pyridin-4-yl]carbonyl]piperazin-1-yl)piperidin-1-yl]carbonyl]piperidin-1-yl)ethanone; Homo sapiens [Chonan 2010]
- 1-(5-ethyl-1,2,4-oxadiazol-3-yl)-4-(2-methyl-4-propoxyphenyl)-2-(trifluoromethyl)piperazine; Homo sapiens [Bourbeau 2013]
- 1-(5-ethyl-1,2,4-oxadiazol-3-yl)-4-(2-methyl-4-propoxyphenyl)piperazine; Homo sapiens [Bourbeau 2013]
- 1-(7-[[4-(3,3-dimethyl-1-oxo-2-oxa-7-azaspiro[4.5]dec-7-yl)piperidin-1-yl]carbonyl]thieno[2,3-b]pyrazin-6-yl)-3-ethylurea; Homo sapiens [Kamata 2012a]
- 1-[(3,7-dimethyl-1H-indazol-5-yl)carbonyl]-5'-(propan-2-yloxy)spiro[piperidine-4,2'-pyrano[3,2-c]pyridin]-4'(3'H)-one; Homo sapiens, Rattus norvegicus [Corbett 2010]
- 1-[(3,7-dimethyl-1H-indazol-5-yl)carbonyl]spiro[piperidine-4,2'-pyrano[3,2-b]pyridin]-4'(3'H)-one; Homo sapiens, Rattus norvegicus [Corbett 2010]
- 1-[(3-methyl-1H-indazol-5-yl)carbonyl]-5'-(propan-2-yloxy)spiro[piperidine-4,2'-pyrano[3,2-c]pyridin]-4'(3'H)-one; Homo sapiens, Rattus norvegicus [Bengtsson 2011]
- 1-[(3-methyl-1H-indazol-5-yl)carbonyl]spiro[piperidine-4,2'-pyrano[3,2-b]pyridin]-4'(3'H)-one; Homo sapiens, Rattus norvegicus [Corbett 2010]
- 1-[(7-methyl-1H-indazol-5-yl)carbonyl]-5'-(propan-2-yloxy)spiro[piperidine-4,2'-pyrano[3,2-c]pyridin]-4'(3'H)-one; Homo sapiens, Rattus norvegicus [Corbett 2010]
- 1-[(7-methyl-1H-indazol-5-yl)carbonyl]-6'-(1-methyl-1H-pyrazol-4-yl)spiro[piperidine-4,2'-pyrano[2,3-c]pyridin]-4'(3'H)-one; Homo sapiens, Rattus norvegicus [Corbett 2010]
- 1-[(7-methyl-1H-indazol-5-yl)carbonyl]spiro[piperidine-4,2'-pyrano[3,2-b]pyridin]-4'(3'H)-one; Homo sapiens, Rattus norvegicus [Corbett 2010]
- 1-[3-([4-[(5S)-1,3-dioxo-2-(propan-2-yl)-2,7-diazaspiro[4.5]dec-7-yl]piperidin-1-yl]carbonyl)-6-methylthieno[2,3-b]pyridin-2-yl]-3-ethylurea; Homo sapiens [Kamata 2012a]
- 1-[3-([4-[(5S)-3,3-dimethyl-1-oxo-2-oxa-7-azaspiro[4.5]dec-7-yl]piperidin-1-yl]carbonyl)-1-benzothiophen-2-yl]-3-ethylurea; Homo sapiens [Kamata 2012a]
- 1-[3-([4-[(5S)-3,3-dimethyl-1-oxo-2-oxa-7-azaspiro[4.5]dec-7-yl]piperidin-1-yl]carbonyl)-6-methylthieno[2,3-b]pyridin-2-yl]-3-methylurea; Homo sapiens [Kamata 2012a]
- 1-[3-([4-[1,3-dioxo-2-(propan-2-yl)-2,7-diazaspiro[4.5]dec-7-yl]piperidin-1-yl]carbonyl)-6-ethylthieno[2,3-b]pyridin-2-yl]-3-ethylurea; Homo sapiens [Kamata 2012a]
- 1-[3-([4-[1-(2,2-dimethylpropanoyl)piperidin-4-yl]piperazin-1-yl]carbonyl)-1-benzothiophen-2-yl]-3-ethylurea; Homo sapiens [Chonan 2011]
- 1-[3-([4-[1-(cyclohexylcarbonyl)piperidin-4-yl]piperazin-1-yl]carbonyl)-1-benzothiophen-2-yl]-3-ethylurea; Homo sapiens [Chonan 2011]
- 1-[3-([4-[1-(cyclopentylcarbonyl)piperidin-4-yl]piperazin-1-yl]carbonyl)-1-benzothiophen-2-yl]-3-ethylurea maleate; Homo sapiens [Chonan 2011]
- 1-[3-([4-[2,4-dioxo-3-(propan-2-yl)-1,3,7-triazaspiro[4.5]dec-7-yl]piperidin-1-yl]carbonyl)-6-ethylthieno[2,3-b]pyridin-2-yl]-3-ethylurea; Homo sapiens [Kamata 2012a]
- 1-[3-([4-[3-ethyl-4-oxo-2-(propan-2-yl)-1,3,7-triazaspiro[4.5]dec-1-en-7-yl]piperidin-1-yl]carbonyl)-1-benzothiophen-2-yl]urea; Homo sapiens [Kamata 2012a]
- 1-[3-[(4-[1-[(1-acetylpiperidin-4-yl)carbonyl]piperidin-4-yl]piperazin-1-yl)carbonyl]-1-benzothiophen-2-yl]-3-ethylurea; Homo sapiens [Chonan 2011]
- 1-[4-((4-[4-((2,6-bis[4-(hydroxymethyl)phenyl]pyridin-4-yl)carbonyl)piperazin-1-yl]piperidin-1-yl)carbonyl)piperidin-1-yl]ethanone; Homo sapiens [Chonan 2009]
- 1-[4-(4-[[6-(propan-2-yloxy)pyridin-3-yl]oxy]phenyl)butan-2-yl]urea; Homo sapiens [Keil 2010]
- 1-[4-([4-[4-([2-(1H-indol-5-yl)-6-[3-(trifluoromethyl)phenyl]pyridin-4-yl]carbonyl)piperazin-1-yl]piperidin-1-yl]carbonyl)piperidin-1-yl]ethanone; Homo sapiens [Chonan 2010]
- 1-[4-([4-[4-([2-(1H-indol-5-yl)-6-[4-(trifluoromethyl)phenyl]pyridin-4-yl]carbonyl)piperazin-1-yl]piperidin-1-yl]carbonyl)piperidin-1-yl]ethanone; Homo sapiens [Chonan 2010]
- 1-[4-([4-[4-([2-[3-(hydroxymethyl)phenyl]-6-phenylpyridin-4-yl]carbonyl)piperazin-1-yl]piperidin-1-yl]carbonyl)piperidin-1-yl]ethanone; Homo sapiens [Chonan 2010]
- 1-[4-([4-[4-([2-[4-(2-hydroxyethoxy)phenyl]-6-phenylpyridin-4-yl]carbonyl)piperazin-1-yl]piperidin-1-yl]carbonyl)piperidin-1-yl]ethanone; Homo sapiens [Chonan 2010]
- 1-[4-([4-[4-([2-[4-(2-hydroxyethyl)phenyl]-6-phenylpyridin-4-yl]carbonyl)piperazin-1-yl]piperidin-1-yl]carbonyl)piperidin-1-yl]ethanone; Homo sapiens [Chonan 2010]
- 1-[4-([4-[4-([2-[4-(3-hydroxypropyl)phenyl]-6-phenylpyridin-4-yl]carbonyl)piperazin-1-yl]piperidin-1-yl]carbonyl)piperidin-1-yl]ethanone; Homo sapiens [Chonan 2010]
- 1-[4-([4-[4-([2-[4-(hydroxymethyl)phenyl]-6-phenylpyridin-4-yl]carbonyl)piperazin-1-yl]piperidin-1-yl]carbonyl)piperidin-1-yl]ethanone; Homo sapiens [Chonan 2010]
- 1-[4-[(4-[4-[(2-[2-[(dimethylamino)methyl]-3-methyl-2,3-dihydro-1H-indol-5-yl]-6-phenylpyridin-4-yl)carbonyl]piperazin-1-yl]piperidin-1-yl)carbonyl]piperidin-1-yl]ethanone; Homo sapiens [Chonan 2010]
- 1-ethyl-3-(3-[[4-(1-oxo-2,7-diazaspiro[4.5]dec-7-yl)piperidin-1-yl]carbonyl]-1-benzothiophen-2-yl)urea; Homo sapiens [Kamata 2012a]
- 1-ethyl-3-(3-[[4-(1-pentanoylpiperidin-4-yl)piperazin-1-yl]carbonyl]-1-benzothiophen-2-yl)urea; Homo sapiens [Chonan 2011]
- 1-ethyl-3-(3-[[4-(1-propanoylpiperidin-4-yl)piperazin-1-yl]carbonyl]-1-benzothiophen-2-yl)urea; Homo sapiens [Chonan 2011]
- 1-ethyl-3-(3-[[4-(2-ethyl-1,3-dioxo-2,7-diazaspiro[4.5]dec-7-yl)piperidin-1-yl]carbonyl]-1-benzothiophen-2-yl)urea; Homo sapiens [Kamata 2012a]
- 1-ethyl-3-(3-[[4-(2-ethyl-1-oxo-2,7-diazaspiro[4.5]dec-7-yl)piperidin-1-yl]carbonyl]-1-benzothiophen-2-yl)urea; Homo sapiens [Kamata 2012a]
- 1-ethyl-3-(3-[[4-(2-methyl-1-oxo-2,7-diazaspiro[4.5]dec-7-yl)piperidin-1-yl]carbonyl]-1-benzothiophen-2-yl)urea; Homo sapiens [Kamata 2012a]
- 1-ethyl-3-(3-[[4-(3-ethyl-1-methyl-2,4-dioxo-1,3,7-triazaspiro[4.5]dec-7-yl)piperidin-1-yl]carbonyl]-1-benzothiophen-2-yl)urea; Homo sapiens [Kamata 2012a]
- 1-ethyl-3-(3-[[4-(3-ethyl-2,4-dioxo-1,3,7-triazaspiro[4.5]dec-7-yl)piperidin-1-yl]carbonyl]-1-benzothiophen-2-yl)urea; Homo sapiens [Kamata 2012a]
- 1-ethyl-3-(3-[[4-(3-ethyl-2,4-dioxo-1-oxa-3,7-diazaspiro[4.5]dec-7-yl)piperidin-1-yl]carbonyl]-1-benzothiophen-2-yl)urea; Homo sapiens [Kamata 2012a]
- 1-ethyl-3-[3-([4-[1-(2-methylpropanoyl)piperidin-4-yl]piperazin-1-yl]carbonyl)-1-benzothiophen-2-yl]urea; Homo sapiens [Chonan 2011]
- 1-ethyl-3-[3-([4-[1-(3-methylbutanoyl)piperidin-4-yl]piperazin-1-yl]carbonyl)-1-benzothiophen-2-yl]urea; Homo sapiens [Chonan 2011]
- 1-ethyl-3-[3-[(4-oxo-3,4-dihydro-1'H-spiro[chromene-2,4'-piperidin]-1'-yl)carbonyl]-1-benzothiophen-2-yl]urea; Homo sapiens [Chonan 2011]
- 1-ethyl-3-[6-ethyl-3-([4-[2-methyl-4-oxo-3-(propan-2-yl)-1,3,7-triazaspiro[4.5]dec-1-en-7-yl]piperidin-1-yl]carbonyl)thieno[2,3-b]pyridin-2-yl]urea; Homo sapiens [Kamata 2012a]
- 1-ethyl-3-[6-methyl-3-([4-[(5S)-1-oxo-2-(propan-2-yl)-2,7-diazaspiro[4.5]dec-7-yl]piperidin-1-yl]carbonyl)thieno[2,3-b]pyridin-2-yl]urea; Homo sapiens [Kamata 2012a]
- 1-fluoro-2-methylpropan-2-yl 4-[4-([2-[(ethylcarbamoyl)amino]-1-benzothiophen-3-yl]carbonyl)piperazin-1-yl]-piperidine-1-carboxylate hydrochloride; Homo sapiens [Chonan 2011]
- 1-fluoro-2-methylpropan-2-yl 4-[4-([2-[(ethylcarbamoyl)amino]-6-methyl-1-benzothiophen-3-yl]carbonyl)piperazin-1-yl]piperidine-1-carboxylate hydrochloride; Homo sapiens [Chonan 2011]
- 1-methyl-3-[3-([4-[1-oxo-2-(propan-2-yl)-2,7-diazaspiro[4.5]dec-7-yl]piperidin-1-yl]carbonyl)-1-benzothiophen-2-yl]urea; Homo sapiens [Kamata 2012a]
- 1H-indazol-7-yl(4-[(2-methylquinolin-6-yl)methyl]piperidin-1-yl)methanone; Homo sapiens, Rattus norvegicus [Corbett 2010]
- 2'-tert-butyl-1-(1H-indazol-5-ylcarbonyl)-2'H-spiro[piperidine-4,5'-pyrano[3,2-c]pyrazol]-7'(6'H)-one; Homo sapiens [Chonan 2011]
- 2,2-dimethylpropyl [[trans-4-([[(2-[4-[2-(dimethylamino)ethyl]piperidin-1-yl]quinolin-4-yl)-carbonyl]amino]-methyl)cyclohexyl]methyl]carbamate; Rattus norvegicus [Bengtsson 2011]
- 2,2-dimethylpropyl [[trans-4-([[(2-[4-[2-(dimethylamino)ethyl]piperidin-1-yl]quinolin-4-yl)-carbonyl]amino]methyl)cyclohexyl]methyl]carbamate; Homo sapiens [Bengtsson 2011]
- 2,2-dimethylpropyl [[trans-4-([[(2-[4-[2-(dimethylamino)ethyl]piperidin-1-yl]quinolin-4-yl)carbonyl]amino]methyl)cyclohexyl]methyl]carbamate; Homo sapiens [Bengtsson 2011]
- 2,6,6-trimethyl-4-(2,4,6-trimethyl-phenyl)-[1,2]oxazinane-3,5-dione (IC50 is 0.051 mM for the herbicide-sensitive biotype and 0.067 mM for the herbicide-resistant biotype); Setaria viridis [Shukla 2004]
- 2,6,6-trimethyl-4-(2,4,6-trimethyl-phenyl)-[1,2]oxazinane-3,5-dione (IC50 is 0.076 mM for the herbicide-sensitive biotype and 0.227 mM for the herbicide-resistant biotype); Eleusine indica [Shukla 2004]
- 2-(4-Chlorophenoxy)-2-methylpropionate; Rattus norvegicus, Canis lupus familiaris, Macaca mulatta, Mesocricetus auratus, Oryctolagus cuniculus [Tanabe 1981, Sumida 1996]
- 2-[1-[(E)-allyloxyimino]-propyl]-5-(2-ethylsulfanyl-propyl)-3-hydroxy-4-methoxy-cyclohex-2-enone (IC50 is 0.038 mM for the herbicide-sensitive biotype and 0.407 mM for the herbicide-resistant biotype); Eleusine indica [Shukla 2004]
- 2-[1-[(E)-allyloxyimino]-propyl]-5-(2-ethylsulfanyl-propyl)-3-hydroxy-4-methoxy-cyclohex-2-enone (IC50 is 0.054 mM for the herbicide-sensitive biotype and above 0.10 mM for the herbicide-resistant biotype); Setaria viridis [Shukla 2004]
- 2-[1-[(E)-allyloxyimino]-propyl]-5-[2-(5-chloro-pyridin-2-ylsulfanyl)-propyl]-4-fluoro-3-hydroxy-cyclohex-2-enone (IC50 is 0.0025 mM for the herbicide-sensitive biotype and 0.038 mM for the herbicide-resistant biotype); Setaria viridis [Shukla 2004]
- 2-[1-[(E)-allyloxyimino]-propyl]-5-[2-(5-chloro-pyridin-2-ylsulfanyl)-propyl]-4-fluoro-3-hydroxy-cyclohex-2-enone (IC50 is 0.0057 mM for the herbicide-sensitive biotype and 0.0058 mM for the herbicide-resistant biotype); Eleusine indica [Shukla 2004]
- 2-ethylhexanoic acid; Canis lupus familiaris, Macaca mulatta, Mesocricetus auratus, Oryctolagus cuniculus, Rattus norvegicus [Sumida 1996]
- 2-hydroxy-N-(1-[4'-(4-propoxyphenoxy)biphenyl-4-yl]ethyl)propanamide; Homo sapiens [Haque 2009]
- 2-methoxy-N-(1-(4-[6-(4-propoxyphenoxy)pyridin-3-yl]phenyl)ethyl)acetamide; Homo sapiens [Haque 2009]
- 2-methoxy-N-(1-[4'-(4-propoxyphenoxy)biphenyl-4-yl]ethyl)acetamide; Homo sapiens [Haque 2009]
- 2-Methyl-2-[p-(1,2,3,4-tetrahydro-1-naphthyl)-phenoxy]propionic acid; Anser anser, Rattus norvegicus [Rainwater 1982, Tanabe 1981]
- 2-methyl-N-(1-(4-[6-(4-propoxyphenoxy)pyridin-3-yl]phenyl)ethyl)propanamide; Homo sapiens [Haque 2009]
- 2-methyl-N-(1-[4'-(4-propoxyphenoxy)biphenyl-4-yl]ethyl)propanamide; Homo sapiens [Haque 2009]
- 3,3'-(4-[(4-(1-[(1-acetylpiperidin-4-yl)carbonyl]piperidin-4-yl)piperazin-1-yl)carbonyl]pyridine-2,6-diyl)dibenzamide; Homo sapiens [Chonan 2009]
- 3,3,14,14-tetramethylhexadecanedioic acid; Homo sapiens [Kim 2007]
- 3,4-dihydroxycyclohexa-2,5-diene-1-carboxylic acid; Homo sapiens, Rattus norvegicus [Corbett 2010]
- 3,4-dioxocyclohexa-1,5-diene-1-carboxylic acid; Homo sapiens, Rattus norvegicus [Corbett 2010]
- 3-hydroxy-5,5-dimethyl-2-[2-[4-(4-trifluoromethyl-phenoxy)-phenoxy]-propionyl]-cyclohex-2-enone (IC50 is 0.0035 mM for the herbicide-sensitive biotype and 0.024 mM for the herbicide-resistant biotype); Setaria viridis [Shukla 2004]
- 3-hydroxy-5,5-dimethyl-2-[2-[4-(4-trifluoromethyl-phenoxy)-phenoxy]-propionyl]-cyclohex-2-enone (IC50 is 0.017 mM for the herbicide-sensitive biotype and 0.016 mM for the herbicide-resistant biotype); Eleusine indica [Shukla 2004]
- 4,4'-(4-[(4-(1-[(1-acetylpiperidin-4-yl)carbonyl]piperidin-4-yl)piperazin-1-yl)carbonyl]pyridine-2,6-diyl)dibenzamide; Homo sapiens [Chonan 2009]
- 4-(4-[[(trans-4-[[(tert-butoxycarbonyl)amino]methyl]-cyclohexyl)methyl]carbamoyl]quinolin-2-yl)benzoic acid; Homo sapiens, Rattus norvegicus [Bengtsson 2011]
- 4-(5-ethyl-1,2,4-oxadiazol-3-yl)-2-methyl-1-(4-propoxyphenyl)piperazine; Homo sapiens [Bourbeau 2013]
- 4-[(4-(4-[(2,6-diphenylpyridin-4-yl)carbonyl]piperazin-1-yl)piperidin-1-yl)carbonyl]-N,N-dimethylpiperidine-1-carboxamide; Homo sapiens [Chonan 2009]
- 4-[(4-(4-[(2,6-diphenylpyridin-4-yl)carbonyl]piperazin-1-yl)piperidin-1-yl)carbonyl]-N-methylpiperidine-1-carboxamide; Homo sapiens [Chonan 2009]
- 4-[(4-(4-[(2,6-diphenylpyridin-4-yl)carbonyl]piperazin-1-yl)piperidin-1-yl)carbonyl]piperidine-1-carboxamide; Homo sapiens [Chonan 2009]
- 4-[4-[(4-[1-[(1-acetylpiperidin-4-yl)carbonyl]piperidin-4-yl]piperazin-1-yl)carbonyl]-6-phenylpyridin-2-yl]benzamide; Homo sapiens [Chonan 2010]
- 4-bromo-2,3-dioxobutyl-CoA; Rattus norvegicus [Ahmad 1981]
- 5'-(butan-2-yloxy)-1-[(7-methyl-1H-indazol-5-yl)carbonyl]spiro[piperidine-4,2'-pyrano[3,2-c]pyridin]-4'(3'H)-one; Homo sapiens, Rattus norvegicus [Corbett 2010]
- 5'-ethoxy-1-[(7-methyl-1H-indazol-5-yl)carbonyl]spiro[piperidine-4,2'-pyrano[3,2-c]pyridin]-4'(3'H)-one; Homo sapiens, Rattus norvegicus [Corbett 2010]
- 5'-methoxy-1-[(7-methyl-1H-indazol-5-yl)carbonyl]spiro[piperidine-4,2'-pyrano[3,2-c]pyridin]-4'(3'H)-one; Homo sapiens, Rattus norvegicus [Corbett 2010]
- 5'-methoxy-7'-methyl-1-[(7-methyl-1H-indazol-5-yl)carbonyl]spiro[piperidine-4,2'-pyrano[3,2-c]pyridin]-4'(3'H)-one; Homo sapiens, Rattus norvegicus [Corbett 2010]
- 5-(tetradecyloxy)-2-furancarboxylic acid; Homo sapiens [Tong 2006]
- 5-(tetradecyloxy)-2-furoic acid (a hypolipidemic agent); Rattus norvegicus [Chen 2009]
- 5-(tetradecyloxy)-2-furoic acid (an ACC1 inhibitor e.g. in beta cells); Rattus norvegicus [Ronnebaum 2008]
- 5-(tetradecyloxy)-2-furoyl-CoA; Rattus norvegicus [Chen 2009]
- 5-[(5-methoxy-4-oxo-3,4-dihydro-1'H-spiro[chromene-2,4'-piperidin]-1'-yl)carbonyl]-1H-indole-2-carboxamide; Homo sapiens, Rattus norvegicus [Corbett 2010]
- 5-[(5-methoxy-4-oxo-3,4-dihydro-1'H-spiro[chromene-2,4'-piperidin]-1'-yl)carbonyl]-N-methyl-1H-indole-2-carboxamide; Homo sapiens, Rattus norvegicus [Corbett 2010]
- 5-[1'-[(1-cyclopropyl-4-methoxy-3-methyl-1H-indol-6-yl)carbonyl]-4-oxo-3,4-dihydrospiro[chromene-2,4'-piperidin]-6-yl]pyridine-3-carboxylic acid; Homo sapiens [Chonan 2011]
- 5-[2-(5-chloro-pyridin-2-ylsulfanyl)-propyl]-2-[1-[(E)-ethoxyimino]-propyl]-4-fluoro-3-hydroxy-cyclohex-2-enone (IC50 is 0.0035 mM for the herbicide-sensitive biotype and 0.059 mM for the herbicide-resistant biotype); Setaria viridis [Shukla 2004]
- 5-[2-(5-chloro-pyridin-2-ylsulfanyl)-propyl]-2-[1-[(E)-ethoxyimino]-propyl]-4-fluoro-3-hydroxy-cyclohex-2-enone (IC50 is 0.0043 mM for the herbicide-sensitive biotype and 0.029 mM for the herbicide-resistant biotype); Eleusine indica [Shukla 2004]
- 5-[4-[(4-[1-[(1-acetylpiperidin-4-yl)carbonyl]piperidin-4-yl]piperazin-1-yl)carbonyl]-6-phenylpyridin-2-yl]-1,3-dihydro-2H-indol-2-one; Homo sapiens [Chonan 2010]
- 5-[4-[(4-[1-[(1-acetylpiperidin-4-yl)carbonyl]piperidin-4-yl]piperazin-1-yl)carbonyl]-6-phenylpyridin-2-yl]-2-methyl-1H-indole-3-carbonitrile; Homo sapiens, Rattus norvegicus [Bengtsson 2011]
- 5-[4-[(4-[1-[(1-acetylpiperidin-4-yl)carbonyl]piperidin-4-yl]piperazin-1-yl)carbonyl]-6-phenylpyridin-2-yl]-2-methyl-2,3-dihydro-1H-indole-3-carbonitrile; Homo sapiens [Chonan 2010]
- 5-ethyl-3-(2'-methyl-4'-propoxybiphenyl-4-yl)-1,2,4-oxadiazole; Homo sapiens [Bourbeau 2013]
- 5-ethyl-3-(4'-propoxybiphenyl-4-yl)-1,2,4-oxadiazole; Homo sapiens [Bourbeau 2013]
- 5-hydroxy-2,6,6-trimethyl-4-2-[4-(4-trifluoromethyl-phenoxy)-phenoxy]-propionyl-6H-[1,2]oxazin-3-one (IC50 is 0.0009 mM for the herbicide-sensitive biotype and 0.008 mM for the herbicide-resistant biotype); Setaria viridis [Shukla 2004]
- 5-hydroxy-2,6,6-trimethyl-4-2-[4-(4-trifluoromethyl-phenoxy)-phenoxy]-propionyl-6H-[1,2]oxazin-3-one (IC50 is 0.0046 mM for the herbicide-sensitive biotype and 0.0078 mM for the herbicide-resistant biotype); Eleusine indica [Shukla 2004]
- 5-hydroxy-2,6,6-trimethyl-4-[2-[4-(5-trifluoromethyl-pyridin-2-yloxy)-phenoxy]-propionyl]-6H-[1,2]oxazin-3-one (IC50 is 0.0018 mM for the herbicide-sensitive biotype and 0.032 mM for the herbicide-resistant biotype); Setaria viridis [Shukla 2004]
- 5-hydroxy-2,6,6-trimethyl-4-[2-[4-(5-trifluoromethyl-pyridin-2-yloxy)-phenoxy]-propionyl]-6H-[1,2]oxazin-3-one (IC50 is 0.028 mM for the herbicide-sensitive biotype and 0.031 mM for the herbicide-resistant biotype); Eleusine indica [Shukla 2004]
- 5-methoxy-1'-([2-(1-methyl-1H-pyrazol-3-yl)-1H-benzimidazol-5-yl]carbonyl)spiro[chromene-2,4'-piperidin]-4(3H)-one; Homo sapiens, Rattus norvegicus [Corbett 2010]
- 5-methoxy-1'-([2-(pyridazin-4-yl)-1H-benzimidazol-5-yl]carbonyl)spiro[chromene-2,4'-piperidin]-4(3H)-one; Homo sapiens, Rattus norvegicus [Corbett 2010]
- 5-methoxy-1'-([2-(pyridin-2-yl)-1H-benzimidazol-5-yl]carbonyl)spiro[chromene-2,4'-piperidin]-4(3H)-one; Homo sapiens, Rattus norvegicus [Corbett 2010]
- 5-methoxy-1'-([2-(pyridin-3-yl)-1H-benzimidazol-5-yl]carbonyl)spiro[chromene-2,4'-piperidin]-4(3H)-one; Homo sapiens, Rattus norvegicus [Corbett 2010]
- 5-methoxy-1'-([2-(pyridin-4-yl)-1H-benzimidazol-5-yl]carbonyl)spiro[chromene-2,4'-piperidin]-4(3H)-one; Homo sapiens, Rattus norvegicus [Corbett 2010]
- 5-methoxy-1'-[(2-phenyl-1H-benzimidazol-5-yl)carbonyl]spiro[chromene-2,4'-piperidin]-4(3H)-one; Homo sapiens, Rattus norvegicus [Corbett 2010]
- 5-methoxy-1'-[(7-methyl-1H-indazol-5-yl)carbonyl]spiro[chromene-2,4'-piperidin]-4(3H)-one; Homo sapiens, Rattus norvegicus [Corbett 2010]
- 5-tetradecyloxy-2-furoic acid; Homo sapiens [Spencer 2011]
- 6'-(1-methyl-1H-pyrazol-4-yl)-1-([2-(1-methyl-1H-pyrazol-3-yl)-1H-benzimidazol-6-yl]carbonyl)spiro[piperidine-4,2'-pyrano[2,3-c]pyridin]-4'(3'H)-one; Homo sapiens, Rattus norvegicus [Corbett 2010]
- 6'-amino-1-[(7-methyl-1H-indazol-5-yl)carbonyl]spiro[piperidine-4,2'-pyrano[3,2-b]pyridin]-4'(3'H)-one; Homo sapiens, Rattus norvegicus [Corbett 2010]
- 6'-methoxy-1-[(7-methyl-1H-indazol-5-yl)carbonyl]spiro[piperidine-4,2'-pyrano[2,3-c]pyridin]-4'(3'H)-one; Homo sapiens, Rattus norvegicus [Corbett 2010]
- 6'-methyl-1-[(7-methyl-1H-indazol-5-yl)carbonyl]spiro[piperidine-4,2'-pyrano[3,2-b]pyridin]-4'(3'H)-one; Homo sapiens, Rattus norvegicus [Corbett 2010]
- 6,7-dimethyl-1'-[(3-methyl-1H-indazol-6-yl)carbonyl]spiro[chromene-2,4'-piperidin]-4(3H)-one; Homo sapiens, Rattus norvegicus [Corbett 2010]
- 6,7-dimethyl-1'-[(7-methyl-1H-indazol-5-yl)carbonyl]spiro[chromene-2,4'-piperidin]-4(3H)-one; Homo sapiens, Rattus norvegicus [Corbett 2010]
- 6-(2-oxopyrrolidin-1-yl)-1'-(10H-phenoxazin-10-ylcarbonyl)-1H-spiro[naphthalene-2,4'-piperidin]-4(3H)-one; Mus musculus [Shinde 2008]
- 6-(3,5-dimethyl-1,2-oxazol-4-yl)-1'-[(7-methyl-1H-indazol-5-yl)carbonyl]spiro[chromene-2,4'-piperidin]-4(3H)-one; Homo sapiens, Rattus norvegicus [Corbett 2010]
- 6-chloro-1'-(1H-indazol-7-ylcarbonyl)-5-methoxyspiro[chromene-2,4'-piperidin]-4(3H)-one; Homo sapiens, Rattus norvegicus [Corbett 2010]
- 6-chloro-1'-(1H-indazol-7-ylcarbonyl)spiro[chromene-2,4'-piperidin]-4(3H)-one; Homo sapiens, Rattus norvegicus [Corbett 2010]
- 6-fluoro-pyridine-2-carboxylic acid [(S)-2-[(S)-2-methyl-1-((3R,4S)-4-methyl-2,5-dioxo-pyrrolidine-3-carbonyl)-propylcarbamoyl]-1-phenyl-ethyl]-amide; Bacillus subtilis [Freiberg 2004]
- 6-fluoro-pyridine-2-carboxylic acid [(S)-2-[(S)-2-methyl-1-((3R,4S)-4-methyl-2,5-dioxo-pyrrolidine-3-carbonyl)-propylcarbamoyl]-1-phenyl-ethyl]-amide (IC50 for the purified recombinant subunits AccA and AccD is 1 nM, for the wild-type enzyme in crude extract 8 nM); Escherichia coli [Freiberg 2004]
- 6-fluoro-pyridine-2-carboxylic acid [(S)-2-[(S)-2-methyl-1-((3R,4S)-4-methyl-2,5-dioxo-pyrrolidine-3-carbonyl)-propylcarbamoyl]-1-phenyl-ethyl]-amide (IC50 for the purified recombinant subunits AccA and AccD is 50 nM); Staphylococcus aureus [Freiberg 2004]
- 6-morpholin-4-yl-1'-(10H-phenothiazin-10-ylcarbonyl)-1H-spiro[naphthalene-2,4'-piperidin]-4(3H)-one (64% inhibition at 0.01 mM); Mus musculus [Shinde 2008]
- 6-morpholin-4-yl-1'-(10H-phenoxazin-10-ylcarbonyl)-1H-spiro[naphthalene-2,4'-piperidin]-4(3H)-one; Mus musculus [Shinde 2008]
- 7-(3,5-dimethylmorpholin-4-yl)-1'-[(2,6-diphenylpyridin-4-yl)carbonyl]spiro[chromene-2,4'-piperidin]-4(3H)-one; Mus musculus [Shinde 2008]
- 7-morpholin-4-yl-1'-(10H-phenoxazin-10-ylcarbonyl)-1H-spiro[naphthalene-2,4'-piperidin]-4(3H)-one; Mus musculus [Shinde 2008]
- 8-hydroxy-2,2,14,14-tetramethylpentadecanedioic acid; Homo sapiens [Tong 2006]
- [4-(1,3-benzodioxol-5-ylmethyl)piperazin-1-yl](2-phenylquinolin-4-yl)methanone; Homo sapiens, Rattus norvegicus [Bengtsson 2011]
- [4-(1-benzoylpiperidin-4-yl)piperazin-1-yl](2,6-diphenylpyridin-4-yl)methanone; Homo sapiens [Chonan 2009]
- [4-([5-[3-(acetylamino)but-1-yn-1-yl]-1,3-thiazol-2-yl]oxy)phenoxy]acetic acid; Homo sapiens [Clark 2006]
- [4-([5-[3-(acetylamino)but-1-yn-1-yl]-1,3-thiazol-2-yl]oxy)phenoxy]acetyl methylcarbamate; Homo sapiens [Clark 2006]
- [trans-4-([[(2-[4-[2-(dimethylamino)ethyl]piperidin-1-yl]quinolin-4-yl)carbonyl]amino]methyl)-cyclohexyl]methyltert-butylcarbamate; Homo sapiens, Rattus norvegicus [Bengtsson 2011]
- [trans-4-([[(2-[4-[2-(dimethylamino)ethyl]piperidin-1-yl]quinolin-4-yl)carbonyl]amino]methyl)cyclohexyl]methyltert-butylcarbamate; Homo sapiens [Bengtsson 2011]
- A-919658; Homo sapiens [Chonan 2011]
- acetone; Yarrowia lipolytica [Mishina 1981]
- Acyl carrier protein (acylated derivatives, acyls with chain lengths from C6:0 to C20:1 are inhibitory, 0.04 mM results in 60-70% inhibition, complete inhibition not achieved even with very high concentrations); Escherichia coli [Davis 2001]
- ADP; Triticum aestivum, Zea mays, Glycine max, Pisum sativum, Cyclotella cryptica, Metallosphaera sedula [Hellyer 1986, Charles 1986a, Nikolau 1984, Bettey 1992, Roessler 1990, Hugler 2003]
- Alloxydim; Hordeum vulgare, Triticum aestivum, Zea mays [Rendina 1990]
- AMP; Triticum aestivum, Zea mays, Glycine max [Hellyer 1986, Charles 1986a]
- AMP (slight); Zea mays [Nikolau 1984]
- andrimid; Bacillus subtilis [Freiberg 2004]
- andrimid (i.e. (2E,4E,6E)-octa-2,4,6-trienoic acid [(S)-2-[(S)-2-methyl-1-((3R,4S)-4-methyl-2,5-dioxo-pyrrolidine-3-carbonyl)-propylcarbamoyl]-1-phenyl-ethyl]-amide, IC50 for the purified recombinant subunits AccA and AccD is 13 nM); Escherichia coli [Freiberg 2004]
- andrimid (i.e. (2E,4E,6E)-octa-2,4,6-trienoic acid [(S)-2-[(S)-2-methyl-1-((3R,4S)-4-methyl-2,5-dioxo-pyrrolidine-3-carbonyl)-propylcarbamoyl]-1-phenyl-ethyl]-amide, IC50 for the purified recombinant subunits AccA and AccD is 305 nM); Staphylococcus aureus [Freiberg 2004]
- anthracen-9-yl(4-(1-[(2,5-dimethylfuran-3-yl)carbonyl]piperidin-4-yl)piperazin-1-yl)methanone; Homo sapiens [Chonan 2009]
- anthracen-9-yl(4-[(2-methylquinolin-6-yl)methyl]piperidin-1-yl)methanone; Homo sapiens, Rattus norvegicus [Corbett 2010]
- anthracen-9-yl(4-[1-(cyclohexylcarbonyl)piperidin-4-yl]piperazin-1-yl)methanone; Homo sapiens [Chonan 2009]
- anthracen-9-yl(4-[1-(cyclopentylcarbonyl)piperidin-4-yl]piperazin-1-yl)methanone; Homo sapiens [Chonan 2009]
- anthracen-9-yl(4-[1-(furan-2-ylcarbonyl)piperidin-4-yl]piperazin-1-yl)methanone; Homo sapiens [Chonan 2009]
- anthracen-9-yl(4-[1-(morpholin-4-ylcarbonyl)piperidin-4-yl]piperazin-1-yl)methanone; Homo sapiens [Chonan 2009]
- anthracen-9-yl(4-[1-(piperidin-1-ylcarbonyl)piperidin-4-yl]piperazin-1-yl)methanone; Homo sapiens [Chonan 2009]
- anthracen-9-yl[(3R)-3-(morpholin-4-ylcarbonyl)-1,4'-bipiperidin-1'-yl]methanone; Homo sapiens [Keil 2010]
- anthracen-9-yl[(3R)-3-(morpholin-4-ylcarbonyl)-1,4'-bipiperidin-1'-yl]methanone (i.e. CP-640186); Homo sapiens [Chonan 2009]
- anthracen-9-yl[4-(1-benzoylpiperidin-4-yl)piperazin-1-yl]methanone; Homo sapiens [Chonan 2009]
- Arachidonoyl-CoA; Rattus norvegicus [Tanabe 1981]
- arachidoyl-CoA; Rattus norvegicus [Tanabe 1981]
- ATP (above 2.0 mM); Acidianus brierleyi [Chuakrut 2003a]
- ATP (an excess of ATP (2.0 mM) has an inhibitory effect on the enzymatic activities); Acidianus brierleyi [Chuakrut 2003b]
- ATP (competitive inhibition versus ADP); Homo sapiens [Kaushik 2009]
- Avidin; Zea mays, Rattus norvegicus [Egli 1993, Thampy 1989]
- Avidin (0.001 mM); Bos taurus [Wright 2006]
- Avidin (biotin prevents inhibition); Rattus norvegicus [Miller 1975]

References:
[Hellyer 1986] Hellyer, A.; Bambridge, H.E.; Slabas, A.R. Plant acetyl-CoA carboxylase (1986), Biochem. Soc. Trans., 14, 565-568.
[Charles 1986a] Charles, D.J.; Cherry, J.H. Purification and characterization of acetyl-CoA carboxylase from developing soybean seeds (1986), Phytochemistry, 25, 1067-1071.
[Nikolau 1984] Nikolau, B.J.; Hawke, J.C. Purification and characterization of maize leaf acetyl-coenzyme A carboxylase (1984), Arch. Biochem. Biophys., 228, 86-96.
[Rainwater 1982] Rainwater, D.L.; Kolattukudy, P.E. Purification and characterization of acyl-CoA carboxylase from the goose uropygial gland which produces multimethyl-branched acids and evidence for its identity with avian acetyl-CoA carboxylase (1982), Arch. Biochem. Biophys., 213, 372-383.
[Mishina 1981] Mishina, M.; Kamiryo, T.; Numa, S. Acetyl-CoA carboxylase from Candida lipolytica. EC 6.4.1.2 Acetyl-CoA:carbon-dioxide ligase (ADP-forming) (1981), Methods Enzymol., 71, 37-44.
[Ahmad 1981] Ahmad, F.; Ahmad, P.M. Acetyl-CoA carboxylase from rat mammary gland (including an additional step yielding fatty acid synthase) (1981), Methods Enzymol., 71, 16-26.
[Tanabe 1981] Tanabe, T.; Nakanishi, S.; Hashimoto, T.; Ogiwara, H.; Nikawa, J.I.; Numa, S. Acetyl-CoA carboxylase from rat liver. EC 6.4.1.2 Acetyl-CoA:carbon-dioxide ligase (ADP-forming) (1981), Methods Enzymol., 71, 5-16.
[Miller 1975] Miller, A.L.; Levy, H.R. Acetyl-CoA carboxylase from rat mammary gland (1975), Methods Enzymol., 35B, 11-17.
[Egli 1993] Egli, M.A.; Gegenbach, B.G.; Gronwald, J.W.; Somers, D.A.; Wyse, D.L. Characterization of maize acetyl-coenzyme A carboxylase (1993), Plant Physiol., 101, 499-506.
[Bettey 1992] Bettey, M.; Ireland, R.J.; Smith, A.M. Purification and characterization of acetyl CoA carboxylase from developing pea embryos (1992), J. Plant Physiol., 140, 513-520.
[Thampy 1989] Thampy, K.G. Formation of malonyl coenzyme A in rat heart. Identification and purification of an isozyme of A carboxylase from rat heart (1989), J. Biol. Chem., 264, 17631-17634.
[Roessler 1990] Roessler, P.G. Purification and characterization of acetyl-CoA carboxylase from diatom Cyclotella cryptica (1990), Plant Physiol., 92, 73-78.
[Rendina 1990] Rendina, A.R.; Craig-Kennard, A.C.; Beaudoin, J.D.; Breen, M.K. Inhibition of acetyl-coenzyme A carboxylase by two classes of grass-selective herbicides (1990), J. Agric. Food Chem., 38, 1282-1287.
[Sumida 1996] Sumida, K.; Kaneko, H.; Yoshitake, A. Inhibition of animal acetyl-coenzyme A carboxylase by 2-(p-chlorophenoxy)-2-methylpropionic acid and 2-ethylhexanoic acid (1996), Chemosphere, 33, 2201-2207.
[Hugler 2003] Hugler, M.; Krieger, R.S.; Jahn, M.; Fuchs, G. Characterization of acetyl-CoA/propionyl-CoA carboxylase in Metallosphaera sedula. Carboxylating enzyme in the 3-hydroxypropionate cycle for autotrophic carbon fixation (2003), Eur. J. Biochem., 270, 736-744.
[Davis 2001] Davis, M.S.; Cronan, J.E., Jr. Inhibition of Escherichia coli acetyl coenzyme A carboxylase by acyl-acyl carrier protein (2001), J. Bacteriol., 183, 1499-1503.
[Shukla 2004] Shukla, A.; Nycholat, C.; Subramanian, M.V.; Anderson, R.J.; Devine, M.D. Use of resistant ACCase mutants to screen for novel inhibitors against resistant and susceptible forms of ACCase from grass weeds (2004), J. Agric. Food Chem., 52, 5144-5150.
[Freiberg 2004] Freiberg, C.; Brunner, N.A.; Schiffer, G.; Lampe, T.; Pohlmann, J.; Brands, M.; Raabe, M.; Habich, D.; Ziegelbauer, K. Identification and characterization of the first class of potent bacterial acetyl-CoA carboxylase inhibitors with antibacterial activity (2004), J. Biol. Chem., 279, 26066-26073.
[Clark 2006] Clark, R.F.; Zhang, T.; Xin, Z.; Liu, G.; Wang, Y.; Hansen, T.M.; Wang, X.; Wang, R.; Zhang, X.; Frevert, E.U.; Camp, H.S.; Beutel, B.A.; Sham, H.L.; Gu, Y.G. Structure-activity relationships for a novel series of thiazolyl phenyl ether derivatives exhibiting potent and selective acetyl-CoA carboxylase 2 inhibitory activity (2006), Bioorg. Med. Chem. Lett., 16, 6078-6081.
[Tong 2006] Tong, L.; Harwood, H.J. Acetyl-coenzyme A carboxylases: versatile targets for drug discovery (2006), J. Cell. Biochem., 99, 1476-1488.
[Wright 2006] Wright, T.C.; Cant, J.P.; Brenna, J.T.; McBride, B.W. Acetyl CoA carboxylase shares control of fatty acid synthesis with fatty acid synthase in bovine mammary homogenate (2006), J. Dairy Sci., 89, 2552-2558.
[Kim 2007] Kim, K.W.; Yamane, H.; Zondlo, J.; Busby, J.; Wang, M. Expression, purification, and characterization of human acetyl-CoA carboxylase 2 (2007), Protein Expr. Purif., 53, 16-23.
[Shinde 2008] Shinde, P.; Srivastava, S.K.; Odedara, R.; Tuli, D.; Munshi, S.; Patel, J.; Zambad, S.P.; Sonawane, R.; Gupta, R.C.; Chauthaiwale, V.; Dutt, C. Synthesis of spiro[chroman-2,4-piperidin]-4-one derivatives as acetyl-CoA carboxylase inhibitors (2008), Bioorg. Med. Chem. Lett., 19, 949-953.
[Ronnebaum 2008] Ronnebaum, S.M.; Joseph, J.W.; Ilkayeva, O.; Burgess, S.C.; Lu, D.; Becker, T.C.; Sherry, A.D.; Newgard, C.B. Chronic suppression of acetyl-CoA carboxylase 1 in beta-cells impairs insulin secretion via inhibition of glucose rather than lipid metabolism (2008), J. Biol. Chem., 283, 14248-14256.
[Kaushik 2009] Kaushik, V.K.; Kavana, M.; Volz, J.M.; Weldon, S.C.; Hanrahan, S.; Xu, J.; Caplan, S.L.; Hubbard, B.K. Characterization of recombinant human acetyl-CoA carboxylase-2 steady-state kinetics (2009), Biochim. Biophys. Acta, 1794, 961-967.
[Haque 2009] Haque, T.S.; Liang, N.; Golla, R.; Seethala, R.; Ma, Z.; Ewing, W.R.; Cooper, C.B.; Pelleymounter, M.A.; Poss, M.A.; Cheng, D. Potent biphenyl- and 3-phenyl pyridine-based inhibitors of acetyl-CoA carboxylase (2009), Bioorg. Med. Chem. Lett., 19, 5872-5876.
[Chonan 2009] Chonan, T.; Oi, T.; Yamamoto, D.; Yashiro, M.; Wakasugi, D.; Tanaka, H.; Ohoka-Sugita, A.; Io, F.; Koretsune, H.; Hiratate, A. (4-Piperidinyl)-piperazine: a new platform for acetyl-CoA carboxylase inhibitors (2009), Bioorg. Med. Chem. Lett., 19, 6645-6648.
[Corbett 2010] Corbett, J.W.; Freeman-Cook, K.D.; Elliott, R.; Vajdos, F.; Rajamohan, F.; Kohls, D.; Marr, E.; Zhang, H.; Tong, L.; Tu, M.; Murdande, S.; Doran, S.D.; Houser, J.A.; Song, W.; Jones, C.J.; Coffey, S.B.; Buzon, L.; Minich, M.L.; Dirico, K.J.; Tapley, S.; McPherson, R.K.; Sugarman, E.; Harwood, H.J.; Esler, W. Discovery of small molecule isozyme non-specific inhibitors of mammalian acetyl-CoA carboxylase 1 and 2 (2010), Bioorg. Med. Chem. Lett., 20, 2383-2388.
[Chen 2009] Chen, C.H.; Chang, M.Y.; Lin, Y.S.; Lin, D.G.; Chen, S.W.; Chao, P.M. A herbal extract with acetyl-coenzyme A carboxylase inhibitory activity and its potential for treating metabolic syndrome (2009), Metab. Clin. Exp., 58, 1297-1305.
[Chonan 2010] Chonan, T.; Tanaka, H.; Yamamoto, D.; Yashiro, M.; Oi, T.; Wakasugi, D.; Ohoka-Sugita, A.; Io, F.; Koretsune, H.; Hiratate, A. Design and synthesis of disubstituted (4-piperidinyl)-piperazine derivatives as potent acetyl-CoA carboxylase inhibitors (2010), Bioorg. Med. Chem. Lett., 20, 3965-3968.
[Chonan 2011] Chonan, T.; Wakasugi, D.; Yamamoto, D.; Yashiro, M.; Oi, T.; Tanaka, H.; Ohoka-Sugita, A.; Io, F.; Koretsune, H.; Hiratate, A. Discovery of novel (4-piperidinyl)-piperazines as potent and orally active acetyl-CoA carboxylase 1/2 non-selective inhibitors: F-Boc and triF-Boc groups are acid-stable bioisosteres for the Boc group (2011), Bioorg. Med. Chem., 19, 1580-1593.
[Bengtsson 2011] Bengtsson, C.; Blaho, S.; Saitton, D.B.; Brickmann, K.; Broddefalk, J.; Davidsson, O.; Drmota, T.; Folmer, R.; Hallberg, K.; Hallen, S.; et al. Design of small molecule inhibitors of acetyl-CoA carboxylase 1 and 2 showing reduction of hepatic malonyl-CoA levels in vivo in obese Zucker rats (2011), Bioorg. Med. Chem., 19, 3039-3053.
[Keil 2010] Keil, S.; Mueller, M.; Zoller, G.; Haschke, G.; Schroeter, K.; Glien, M.; Ruf, S.; Focken, I.; Herling, A.W.; Schmoll, D. Identification and synthesis of novel inhibitors of acetyl-CoA carboxylase with in vitro and in vivo efficacy on fat oxidation (2010), J. Med. Chem., 53, 8679-8687.
[Spencer 2011] Spencer, C.M.; Schafer, X.L.; Moorman, N.J.; Munger, J. Human cytomegalovirus induces the activity and expression of acetyl-coenzyme A carboxylase, a fatty acid biosynthetic enzyme whose inhibition attenuates viral replication (2011), J. Virol., 85, 5814-5824.
[Chuakrut 2003a] Chuakrut, S.; Arai, H.; Ishii, M.; Igarashi, Y. Characterization of a bifunctional archaeal acyl coenzyme A carboxylase (2003), J. Bacteriol., 185, 938-947.
[Kamata 2012a] Kamata, M.; Yamashita, T.; Kina, A.; Funata, M.; Mizukami, A.; Sasaki, M.; Tani, A.; Funami, M.; Amano, N.; Fukatsu, K. Design, synthesis, and structure-activity relationships of novel spiro-piperidines as acetyl-CoA carboxylase inhibitors (2012), Bioorg. Med. Chem. Lett., 22, 3643-3647.
[Bourbeau 2013] Bourbeau, M.P.; Siegmund, A.; Allen, J.G.; Shu, H.; Fotsch, C.; Bartberger, M.D.; Kim, K.W.; Komorowski, R.; Graham, M.; Busby, J.; Wang, M.; Meyer, J.; Xu, Y.; Salyers, K.; Fielden, M.; Veniant, M.M.; Gu, W. Piperazine oxadiazole inhibitors of acetyl-CoA carboxylase (2013), J. Med. Chem., 56, 10132-10141.
[Chuakrut 2003b] Chuakrut, S.; Arai, H.; Ishii, M.; Igarashi, Y. Characterization of a bifunctional archaeal acyl coenzyme A carboxylase (2003), J. Bacteriol., 185, 938-947 .